Hmgcs2, 3-hydroxy-3-methylglutaryl-Coenzyme A synthase 2 (Mus musculus)
============================================================

Lipid-related gene in the LIPID MAPS Proteome Database (LMP002586). Gene ID 15360. UniProt P54869.

Synonyms: 1300002P16; mHS
Alternate names: hydroxymethylglutaryl-CoA synthase, mitochondrial; HMG-CoA synthase; 3-hydroxy-3-methylglutaryl coenzyme A synthase
Map Location: 3 F2.2 3 42.74 cM
EC Number: 2.3.3.10
Catalytic Activity: Acetyl-CoA + H(2)O + acetoacetyl-CoA = (S)-3- hydroxy-3-methylglutaryl-CoA + CoA. {ECO:0000255 PROSITE- ProRule:PRU10116}.
Function: This enzyme condenses acetyl-CoA with acetoacetyl-CoA to form HMG-CoA, which is the substrate for HMG-CoA reductase.
Pathway: Metabolic intermediate biosynthesis; (R)-mevalonate biosynthesis; (R)-mevalonate from acetyl-CoA: step 2/3.
Ptm: Acetylation of Lys-427 is observed in liver mitochondria from fasted mice but not from fed mice. {ECO:0000269 PubMed:23576753}.
Similarity: Belongs to the HMG-CoA synthase family. {ECO:0000305}.
Subcellular Location: Mitochondrion.
Subunit: Homodimer. {ECO:0000250}.
Tissue Specificity: Liver and kidney.
KEGG pathways: PPAR signaling pathway; Terpenoid backbone biosynthesis
GO function: hydroxymethylglutaryl-CoA synthase activity (IEA)
GO process: cholesterol biosynthetic process (IEA); isoprenoid biosynthetic process (IEA)
GO component: mitochondrial inner membrane (IDA); mitochondrion (IDA)
Domains: Hydroxymethylglutaryl-CoA synthase, eukaryotic; Hydroxymethylglutaryl-coenzyme A synthase C-terminal domain; Hydroxymethylglutaryl-coenzyme A synthase, N-terminal; Hydroxymethylglutaryl-coenzyme A synthase, active site; Thiolase-like; Thiolase-like, subgroup